Rgr (MGI:MGI:1929473)
Organism: Mus musculus
Type: Gene Ontology causal activity model

Annotated activities:
- Rgr has G protein-coupled receptor activity [PMID 9841934]
Other statements:
- Rgr (located in plasma membrane) [PMID 9841934]